Pathway figure: OTX2 loss causes rod differentiation defect in CRX-associated congenital blindness
Paper: OTX2 loss causes rod differentiation defect in CRX-associated congenital blindness. Jerome E. Roger, et al. J Clin Invest. 2014 Feb 3;124(2):631-643. PMC3904630, F9
Possible Homo sapiens genes, matched automatically to the figure's text: NEUROD1, RORB, OTX2, CRX, NRL, NR2E3

Caption: After cell cycle exit, and under the control of OTX2, postmitotic precursors get restricted to the photoreceptor lineage and are fated to produce both rods and cones. These precursors will differentiate by default into S-cones, unless their fate is directed into rods by the expression of NRL, or into M-cones by the expression of TRβ2. In developing photoreceptors, NRL expression is initiated by OTX2 and RORβ and increases during development to restrict the lineage to rods. OTX2 plays a crucial role in maintaining NRL expression to consolidate rod cell fate. Sustained expression of NRL is needed to induce downstream targets, including NR2E3, that are critical for suppressing cone genes and for rod maturation in collaboration with CRX. In CrxRip/+ mutant retinas, CRXRip protein blocks both OTX2 and CRX, arresting NRL expression and, consequently, rod differentiation pathway. In addition, CRXRip protein prevents the CRXWT protein from forming requisite transcriptional complexes for rod gene expression. Ultimately, the arrest in photoreceptor development does not permit phototransduction, causing congenital blindness.
